Pathway figure: GAGE7B, acted as a ceRNA for p38D by competing for miR-30c, promoted tumor metastasis, growth and angiogenesis in gastric cancers by activating p38D/ pMAPKAPK2/ pHSP27 pathway
Paper: GAGE7B promotes tumor metastasis and growth via activating the p38δ/pMAPKAPK2/pHSP27 pathway in gastric cancer. Duan-Bo Shi, et al. J Exp Clin Cancer Res. 2019;38:124. PMC6419436, Fig. 6
Possible Homo sapiens genes, matched automatically to the figure's text: MAPK13, MAPK12, MAPK11, MAPK14, GAGE12I

Caption: GAGE7B, acted as a ceRNA for p38δ by competing for miR-30c, promoted tumor metastasis, growth and angiogenesis in gastric cancers by activating p38δ/ pMAPKAPK2/ pHSP27 pathway
